MNXR195089: SARS coronavirus main proteinase

Reaction: SGFR-Lys(Dnp)-Lys-NH2 (MNXM1137405) + MCA-AVLQ (MNXM1137406) = MCA-AVLQSGFR-Lys(Dnp)-Lys-NH2 (MNXM1137407) + H2O (WATER)
Not balanced or not checked.
Compounds:
- SGFR-Lys(Dnp)-Lys-NH2 (MNXM1137405; sabiorkM:31992)
- MCA-AVLQ (MNXM1137406; sabiorkM:31993)
- MCA-AVLQSGFR-Lys(Dnp)-Lys-NH2 (MNXM1137407; sabiorkM:31994)
- H2O (WATER; mnx:WATER), H2O, charge 0, SMILES [H]O[H]
EC numbers: 3.4.22; 3.4.22.69 (SARS coronavirus main proteinase)

The same reaction in each source database:
- SABIO-RK 15695: H2O + MCA-AVLQSGFR-Lys(Dnp)-Lys-NH2 = SGFR-Lys(Dnp)-Lys-NH2 + MCA-AVLQ
